MNXR177317: RXN-8789.c

Reaction: dihydrogeranylgeranyl-bacteriochlorophyll a (MNXM11380) + NADP(+) (MNXM5) = H(+) (MNXM1) + geranylgeranyl-bacteriochlorophyll a (MNXM525852) + NADPH (MNXM738702)
Mass and charge balanced.

The same reaction in each source database:
- ModelSEED rxn25152 (RXN-8789.c): NADPH + 2 H+ + geranylgeranyl-bacteriochlorophyll a = NADP + dihydrogeranylgeranyl-bacteriochlorophyll a
